Key regulatory proteins and signaling pathways involved in mitochondrial fusion and fission
Mitochondrial dynamics and cancer: mechanisms and targeted therapy. Aixin Wang, et al. Cell Biol Toxicol. 2026 Apr 6;42(1). PMC13186849, F2

Key regulatory proteins and signaling pathways involved in mitochondrial fusion and fission. Blue arrows stand for the activation or enhancement of pathways, whereas orange lines represent the inhibition or inactivation of pathways. Figure is created by Figdraw.Adapted from: Chen W, Zhao H, Li Y. Mitochondrial dynamics in health and disease: mechanisms and potential targets. Signal Transduct Target Ther. 2023;8:333. Available under a CC BY 4.0 license (https://creativecommons.org/licenses/by/4.0/)

Text mining of the figure suggests these Homo sapiens genes: HIF1A, MYC, MFF, MTOR
